Curated chemical-gene interactions, Comparative Toxicogenomics Database
Organism: Mus musculus

The compound affects the metabolism of protein:
- Agt (PMID 27649628)

Interactions in context:
- ACE2 protein affects the reaction [[[the compound co-treated with Thiorphan co-treated with N-benzyloxycarbonylprolylprolinal] affects the metabolism of AGT protein] which results in decreased abundance of angiotensin I (1-7)] (PMID 27649628)
- bisphenol A diglycidyl ether inhibits the reaction [the compound inhibits the reaction [Streptozocin results in increased activity of ACHE protein]] (PMID 23060470)
- the compound inhibits the reaction [Streptozocin results in increased activity of ACHE protein] (PMID 23060470)
- [the compound affects the metabolism of AGT protein] which results in decreased abundance of Angiotensin II (PMID 27649628)
- [the compound affects the metabolism of AGT protein] which results in increased abundance of angiotensin I (1-7) (PMID 27649628)
- [the compound co-treated with Thiorphan] affects the metabolism of AGT protein (PMID 27649628)
- [[the compound co-treated with Thiorphan] affects the metabolism of AGT protein] which results in decreased abundance of angiotensin I (1-7) (PMID 27649628)
- [the compound co-treated with Thiorphan co-treated with N-benzyloxycarbonylprolylprolinal] affects the metabolism of AGT protein (PMID 27649628)
- [[the compound co-treated with Thiorphan co-treated with N-benzyloxycarbonylprolylprolinal] affects the metabolism of AGT protein] which results in decreased abundance of angiotensin I (1-7) (PMID 27649628)
- Thiorphan inhibits the reaction [[the compound affects the metabolism of AGT protein] which results in increased abundance of angiotensin I (1-7)] (PMID 27649628)
- bisphenol A diglycidyl ether inhibits the reaction [the compound inhibits the reaction [Streptozocin results in increased activity of MPO protein]] (PMID 23060470)
- the compound inhibits the reaction [Streptozocin results in increased activity of MPO protein] (PMID 23060470)

Effects on cell and tissue processes:
- the compound results in decreased regulation of blood pressure, in Cardiovascular System (PMID 11131275)

Compound: Lisinopril (MeSH D017706)
